Enzyme: porphobilinogen synthase
EC 4.2.1.24
Class: Lyases > Carbon-oxygen lyases > Hydro-lyases
Systematic name: 5-aminolevulinate hydro-lyase (adding 5-aminolevulinate and cyclizing; porphobilinogen-forming)
Also called: aminolevulinate dehydratase; delta-aminolevulinate dehydratase; delta-aminolevulinic acid dehydrase; delta-aminolevulinic acid dehydratase; aminolevulinic dehydratase; delta-aminolevulinic dehydratase; 5-levulinic acid dehydratase; 5-aminolevulinate hydro-lyase (adding 5-aminolevulinate and cyclizing); hemB (gene name)

Reaction:
  2 5-aminolevulinate = porphobilinogen + 2 H2O

Reactions in KEGG:
  2 5-Aminolevulinate <=> Porphobilinogen + 2 H2O (R00036)

Substrates:
  5-aminolevulinate

Products:
  porphobilinogen; H2O

Pathways:
  Porphyrin metabolism (map00860)
  Metabolic pathways (map01100)
  Biosynthesis of secondary metabolites (map01110)
  Microbial metabolism in diverse environments (map01120)

Comment:
  The enzyme catalyses the asymmetric condensation and cyclization of two 5-aminolevulinate molecules, which is the first common step in the biosynthesis of tetrapyrrole pigments such as porphyrin, chlorophyll, vitamin B12, siroheme, phycobilin, and cofactor F430. The enzyme is widespread, being essential in organisms that carry out respiration, photosynthesis, or methanogenesis. The enzymes from most organisms utilize metal ions (Zn2+, Mg2+, K+, and Na+) as cofactors that reside at multiple sites, including the active site and allosteric sites. Enzymes from archaea, yeast, and metazoa (including human) contain Zn2+ at the active site. In humans, the enzyme is a primary target for the environmental toxin Pb. The enzymes from some organisms utilize a dynamic equilibrium between architecturally distinct multimeric assemblies as a means for allosteric regulation.

Orthologs:
  porphobilinogen synthase (hemB, ALAD, K01698): human ALAD; budding yeast HEM2; Arabidopsis hemb2, HEMB1; E. coli hemB

History:
  EC 4.2.1.24 created 1961

References:
  GIBSON KD et al. The purification and properties of delta-aminolaevulic acid dehydrase. Biochem J 61:618-29 (1955) PMID:13276347
  Komai H and Neilands JB. The metalloprotein nature of Ustilago delta-aminolevulinate dehydratase. Biochim Biophys Acta 171:311-20 (1969) PMID:5773436
  Yamasaki H and Moriyama T. Delta-aminolevulinic acid dehydratase of Mycobacterium phlei. Biochim Biophys Acta 227:698-705 (1971) PMID:4998716
  Mitchell LW and Jaffe EK. Porphobilinogen synthase from Escherichia coli is a Zn(II) metalloenzyme stimulated by Mg(II). Arch Biochem Biophys 300:169-77 (1993) PMID:8424649
  Jaffe EK et al. Characterization of the role of the stimulatory magnesium of Escherichia coli porphobilinogen synthase. Biochemistry 34:244-51 (1995) PMID:7819203
  Warren MJ et al. Lead poisoning, haem synthesis and 5-aminolaevulinic acid dehydratase. Trends Biochem Sci 23:217-21 (1998) PMID:9644976
  Jaffe EK and Lawrence SH. Allostery and the dynamic oligomerization of porphobilinogen synthase. Arch Biochem Biophys 519:144-53 (2012) PMID:22037356
  Tian BX et al. Catalytic mechanism of porphobilinogen synthase: the chemical step revisited by QM/MM calculations. J Phys Chem B 116:12105-12 (2012) PMID:22974111
